MNXR162466: reaction in the MetaNetX namespace

Reaction: L-dopaquinone (MNXM729106) + L-cysteine (MNXM738068) = 5-S-Cysteinyldopa (MNXM744478)
Mass and charge balanced.
Compounds:
- L-dopaquinone (MNXM729106; chebi:57924), C9H9NO4, charge 0, SMILES [NH3+][C@@H](CC1=CC(=O)C(=O)C=C1)C(=O)[O-]
- L-cysteine (MNXM738068; chebi:35235), C3H7NO2S, charge 0, SMILES [NH3+][C@@H](CS)C(=O)[O-]
- 5-S-Cysteinyldopa (MNXM744478; biggM:CE1261), C12H16N2O6S, charge 0, SMILES [NH3+][C@H](CC1=CC(SC[C@H]([NH3+])C(=O)[O-])=C(O)C(O)=C1)C(=O)[O-]

The same reaction in each source database:
- BiGG RE1915C: 5-S-Cysteinyldopa = L-Cysteine + L-dopaquinone
- VMH RE1915C: L-cysteine + L-dopaquinone => 5-S-cysteinyldopa
